Protein: SNAP23 (synaptosome associated protein 23)
Species: Homo sapiens
Database: PhosphoSitePlus regulatory sites
Protein type: Vesicle
UniProt: O00161

Modified sites with a known effect (4):
- S23 phosphorylation: ITDESLEsTRRILGL | function: molecular association, regulation | protein binding: STX4 (induced) | PMID 12930825
- T24 phosphorylation: TDESLEStRRILGLA | function: molecular association, regulation | protein binding: STX4 (induced) | PMID 12930825
- S95 phosphorylation: NRTKNFEsGKAYKTT | domain SNAP-25 | function: molecular association, regulation; intracellular localization; protein conformation | process: autophagy, induced; exocytosis, induced; endocytosis, inhibited | protein binding: STX17 (induced) | PMID 28067230; 29771640; 32949647; 33213278
- S110 phosphorylation: WGDGGENsPCNVVSK | domain SNAP-25 | process: exocytosis, induced | note: promoting MVB?PM fusion and the release of CD63-enriched exosomes | PMID 29339438
